Reaction: H(+) (MNXM1) + ADP (MNXM40333) + D-erythrulose 4-phosphate (MNXM48433) = D-erythrulose (MNXM3572) + ATP (MNXM3)
Mass and charge balanced.

The same reaction in each source database:
- KEGG: ATP + D-Erythrulose <=> ADP + D-Erythrulose 4-phosphate
- MetaCyc: D-erythrulose + ATP => D-erythrulose 4-phosphate + ADP + H+
- Rhea: D-erythrulose + ATP = D-erythrulose 4-phosphate + ADP + H(+)
- ModelSEED: ATP + D-Erythrulose = ADP + H+ + D-Erythrulose 4-phosphate

Names: ATP:D-erythrulose 4-phosphotransferase; D-erythrulose 4-kinase
EC numbers: 2.7.1.210 (D-erythrulose 4-kinase)
Source identifiers: KEGG R11461, MetaCyc RXN-17761, Rhea 48768, ModelSEED rxn40933
MetaNetX MNXR114756
